Organism: Bacillus subtilis 168
Source: SubtiWiki

Genes in order:
1. ymaE (BSU_17250): unknown
2. ymzB (BSU_17240): unknown

Repressed by: abrB
Sigma factor: sigB

Operon: ymaE to ymzB operon
